Relations of Homo sapiens ETV6 in PhosphoSitePlus, through Pathway Commons

ETV6 has its phosphorylation controlled by MAPK14 [PMID 12435397, 15060146, 18022807, 18669648, 19369195, 19651622 and 28 more]; MAPK3 [PMID 12435397, 15060146, 18022807, 18212344, 19369195, 20068231 and 16 more]; PDGFRB [PMID 10597306, 16464493, 19690332, 21712546, 21983960, 22547687 and 3 more].
ETV6 has its state changed by MAPK3 [PMID 12435397, 15060146, 15082862, 18022807, 18212344, 19369195 and 17 more].